EC 2.4.1.188: N-acetylglucosaminyldiphosphoundecaprenol glucosyltransferase

Class: Transferases (EC 2.-.-.-) > Glycosyltransferases (EC 2.4.-.-) > Hexosyltransferases (EC 2.4.1.-)
Reaction catalysed:
- N-acetyl-alpha-D-glucosaminyl-di-trans,octa-cis-undecaprenyl diphosphate + UDP-alpha-D-glucose = beta-D-glucosyl-(1->4)-N-acetyl-alpha-D-glucosaminyl di-trans,octa-cis-undecaprenyl diphosphate + UDP + H(+)
Rhea reactions: N-acetyl-alpha-D-glucosaminyl-di-trans,octa-cis-undecaprenyl diphosphate + UDP-alpha-D-glucose = beta-D-glucosyl-(1->4)-N-acetyl-alpha-D-glucosaminyl di-trans,octa-cis-undecaprenyl diphosphate + UDP + H(+) (RHEA:20952)
